hsa-miR-5685
Mus musculus, miRTarBase

Content: experimentally tested microRNA to target interactions; genes are those of the organism named

Weak evidence from HITS-CLIP聽, PMID 24038734 (1):
Vmp1
